MNXR153070: N-acetyl-beta-D-glucosaminide beta-(1,3)-galactosyltransferase

Reaction: UDP (MNXM1102130) + Lc4Cer (MNXM728042) = Lc3Cer (MNXM729846) + UDP-D-galactose (MNXM741191)
Not balanced or not checked.
Compounds:
- UDP (MNXM1102130; keggG:G10619)
- Lc4Cer (MNXM728042; keggG:G00037)
- Lc3Cer (MNXM729846; keggG:G00036)
- UDP-D-galactose (MNXM741191; keggG:G10609)
EC numbers: 2.4.1.86 (N-acetyl-beta-D-glucosaminide beta-(1,3)-galactosyltransferase)

The same reaction in each source database:
- KEGG R06006: UDP-D-galactose + Lc3Cer <=> UDP + Lc4Cer
